Reaction: H2O + 5-Carboxy-2-pentenoyl-CoA <-> (3S)-3-Hydroxyadipyl-CoA (SABIO-RK)